Organism: Rhizobiales
Source: RegPrecise 3
Regulator type: Transcription factor
Regulation mode: repressor
Genomes: Agrobacterium tumefaciens str. C58 (Cereon) (3 genes); Rhizobium etli CFN 42 (4 genes)
Most common sites: AGCTGTCTTACAGAT, ATCTGTCATGCAGCT, AGCTGCATGACAGAT, ATCTGTAAGACAGCT, ACCTATCAGACCGCA, ATCTGTTCGACAGCT

Regulated gene orthologs, most conserved first:
- ansP (L-asparagine permease): 2 of 2 genomes (Atu3792, RHE_PE00349)
- aspA (Aspartate ammonia-lyase (EC 4.3.1.1)): 2 of 2 genomes (Atu3793, RHE_PE00351)
- ansA (L-asparaginase (EC 3.5.1.1)): 1 of 2 genomes (Atu3791)
- ansA2 (Atypical L-asparaginase (EC 3.5.1.1), Rhizobium type): 1 of 2 genomes (RHE_PE00350)
- dapA (Dihydrodipicolinate synthase (EC 4.2.1.52)): 1 of 2 genomes (RHE_CH03876)

Regulog: AnsR - Rhizobiales
Biological process: Aspartate utilization; Asparagine degradation
Regulator family: GntR/Others
